Caption: Core pathways of glucose metabolism and their dynamic synergistic networks. Glucose metabolism integrates glycolysis, the tricarboxylic acid (TCA) cycle, and amino acid and lipid synthesis. Insulin activates the PI3K–Akt–mTOR pathway to enhance glucose uptake and glycolysis, whereas glucagon promotes gluconeogenesis through the cAMP–PKA cascade. The TCA cycle acts as a metabolic hub linking carbohydrate, amino acid, and lipid metabolism through acetyl-CoA and key intermediates
Paper: Correction: Crossing the metabolic homeostasis divide: panoramic decoding of therapeutic targets for metabolic-inflammatory crosstalk in rheumatoid arthritis. Siyu Liang, et al. Front Immunol. 2025 Nov 26;16(NA). PMC12691698, F2
Pathway figure: Core pathways of glucose metabolism and their dynamic synergistic networks
